Reaction: O2 + L-Dopa <-> 2 H2O + Oxidized donor (SABIO-RK)

Bacillus licheniformis: laccase (EC 1.10.3.2).
  L-Dopa + O2 => Oxidized donor + H2O; cofactor Cu2+
Streptomyces sp. C1: laccase (EC 1.10.3.2), G4XJK9.
  L-Dopa + O2 => Oxidized donor + H2O; rate law Michaelis-Menten; pH 8, 40 °C; Vmax 4.133e-05 M s^-1 g^-1, Km(L-Dopa) 0.00389 M, kcat/Km(L-Dopa) 890 M^-1 s^-1, kcat 3.47 s^-1